Kinetic measurements of one enzymatic reaction
Aeromonas caviae: enoyl-CoA hydratase 2 (EC 4.2.1.119), phaJ (O32472). Source: Expression and characterization of (R)-specific enoyl coenzyme A hydratase involved in polyhydroxyalkanoate biosynthesis by Aeromonas caviae (PMID 9457873).
  - forward direction; rate law Michaelis-Menten; recombinant; pH 8, 30 °C; Km(trans-Pent-2-enoyl-CoA) 3.6e-05 M, Vmax 0.04667 katal g^-1
Rhodospirillum rubrum: enoyl-CoA hydratase 2 (EC 4.2.1.119), phaJ (Q2RQ36). Source: Characterization and cloning of an (R)-specific trans-2,3-enoylacyl-CoA hydratase from Rhodospirillum rubrum and use of this enzyme for PHA production in Escherichia coli (PMID 10709984).
  - forward direction; rate law Michaelis-Menten; recombinant; pH 8.5; kcat/Km(trans-Pent-2-enoyl-CoA) 2.3e+07 M^-1 s^-1, kcat 204 s^-1, concentration(trans-Pent-2-enoyl-CoA) 5e-06 to 8e-05 M, Km(trans-Pent-2-enoyl-CoA) 9e-06 ± 1.2e-06 M, Vmax 0.0133 ± 0.0005667 mol s^-1 g^-1

Reaction: H2O + trans-Pent-2-enoyl-CoA <-> (R)-3-Hydroxypentanoyl-CoA (SABIO-RK)